# nivolumab
Type: antibody, approved drug

Targets:
1. programmed cell death 1 (CD279) [PDCD1] (antibody, binding, selective; pKd 9.1; human; PMID 21154117, 23302904)
2. programmed cell death 1 (CD279) (antibody, binding; pEC50 9.4; monkey; PMID 32106752)
3. programmed cell death 1 (CD279) [PDCD1] (antibody, binding, selective; pEC50 10.3; human; PMID 32106752)